# IFN-α1/13

Ligands:
1. rontalizumab (antibody, binding; pKd 9.1; human; PMID 26099203)
2. sifalimumab (antibody, binding; pEC50 8.3; human)